# ferulate hydratase/lyase
EC 4.1.2.65
Class: Lyases > Carbon-carbon lyases > Aldehyde-lyases
Systematic name: ferulate acetate-lyase (vanillin-forming)
Also called: vanillin synthase; VpVan; VAN; ferulate aldolase

[Reaction]
  ferulate + H2O = vanillin + acetate (overall reaction)
  (1a) ferulate + H2O = 3-hydroxy-3-(4-hydroxy-3-methoxyphenyl)propanoate
  (1b) 3-hydroxy-3-(4-hydroxy-3-methoxyphenyl)propanoate = vanillin + acetate

[Reactions in KEGG]
  Ferulate + H2O <=> 4-Hydroxy-3-methoxy-benzaldehyde + Acetate (R13324)
  Ferulate + H2O <=> 3-Hydroxy-3-(4-hydroxy-3-methoxyphenyl)propanoate (R13322)
  3-Hydroxy-3-(4-hydroxy-3-methoxyphenyl)propanoate <=> 4-Hydroxy-3-methoxy-benzaldehyde + Acetate (R13323)

[Substrates]
  ferulate; H2O; 3-hydroxy-3-(4-hydroxy-3-methoxyphenyl)propanoate

[Products]
  vanillin; acetate; 3-hydroxy-3-(4-hydroxy-3-methoxyphenyl)propanoate

[Pathways]
  Biosynthesis of various alkaloids (map00996)
  Biosynthesis of secondary metabolites (map01110)

[Comment]
  The enzyme is located in the chloroplasts of vanilla pods of the orchid Vanilla planifolia. It also converts ferulic acid 4-O-beta-D-glucopyranoside to vanillin 4-O-beta-D-glucopyranoside.

[Orthologs]
  vanillin synthease (VAN, K27598)

[History]
  EC 4.1.2.65 created 2024

[References]
  Gallage NJ et al. Vanillin formation from ferulic acid in Vanilla planifolia is catalysed by a single enzyme. Nat Commun 5:4037 (2014) PMID:24941968
  Kundu A. Vanillin biosynthetic pathways in plants. Planta 245:1069-1078 (2017) PMID:28357540
  Gallage NJ et al. The Intracellular Localization of the Vanillin Biosynthetic Machinery in Pods of Vanilla planifolia. Plant Cell Physiol 59:304-318 (2018) PMID:29186560
